(E)-decyltyrazolone = (Z)-decyltyrazolone
Rhea reaction RHEA:88999

Left side:
- (E)-decyltyrazolone: CHEBI:747668; formula C20H27NO3, charge 0
Right side:
- (Z)-decyltyrazolone: CHEBI:747669; formula C20H27NO3, charge 0
Status: approved, chemically balanced.
Comment: This reaction can occur spontaneously.
Specific form of: an (E)-alkyltyrazolone = an (Z)-alkyltyrazolone (RHEA:88375)

Literature: PMID:34099916
